Plin1 (MGI:MGI:1890505)
Organism: Mus musculus
Type: Gene Ontology causal activity model

Annotated activities:
- Plin1 acts causally upstream of or within lipid catabolic process [PMID 11371650]
- Plin1 acts causally upstream of or within cellular response to cold [PMID 30862682]
- Plin1 has protein binding; input Abhd5 [PMID 34023333]
Other statements:
- Plin1 (located in cytosol (part of heart)) [PMID 16571721]
- Plin1 (located in lipid droplet (part of Leydig cell)) [PMID 16571721]
- Plin1 (located in lipid droplet (part of brown fat)) [PMID 30862682]
- Plin1 (located in lipid droplet (part of heart)) [PMID 16571721]